A KEGG ortholog group

Pathways:
- Cardiac muscle contraction (map04260)
- Adrenergic signaling in cardiomyocytes (map04261)
- Motor proteins (map04814)
- Cytoskeleton in muscle cells (map04820)
- MicroRNAs in cancer (map05206)
- Hypertrophic cardiomyopathy (map05410)
- Dilated cardiomyopathy (map05414)

Diseases:
- Hypertrophic cardiomyopathy (H00292)
- Dilated cardiomyopathy (H00294)
- Left ventricular noncompaction (H01216)

Functional classification:
- KEGG Orthology (KO) > Brite Hierarchies > Protein families: signaling and cellular processes > Cytoskeleton proteins
- KEGG Orthology (KO) > Brite Hierarchies > Protein families: signaling and cellular processes > Exosome
- Cytoskeleton proteins > Eukaryotic cytoskeleton proteins > Actin filaments / Microfilaments > Actin-binding proteins > Tropomyosins
- Exosome > Exosomal proteins > Exosomal proteins of microglial cells

Name of this ortholog: tropomyosin 1
KEGG ortholog K10373
Symbol: TPM1

Genes in model organisms:
- Homo sapiens (human): TPM1
- Mus musculus (house mouse): Tpm1
- Drosophila melanogaster (fruit fly): 3R:15278220..>15308779 Tm1
- Caenorhabditis elegans (nematode): lev-11
- Rattus norvegicus (rat): Tpm1
- Danio rerio (zebrafish): tpma, tpm1

Cross-references:
- GO: 0005862

References:
- Perry SV. Vertebrate tropomyosin: distribution, properties and function. J Muscle Res Cell Motil 22:5-49 (2001) doi:10.1023/A:1010303732441
